MNXR167133: reaction in the MetaNetX namespace

Reaction: phosphocholine (MNXM229) + a 1-O-alkyl-sn-glycerol (MNXM728899) = a 1-O-alkyl-sn-glycero-3-phosphocholine (MNXM727572) + H2O (WATER)
Not balanced or not checked.
Compounds:
- phosphocholine (MNXM229; chebi:295975), C5H13NO4P, charge -1, SMILES C[N+](C)(C)CCOP(=O)([O-])[O-]
- a 1-O-alkyl-sn-glycerol (MNXM728899; chebi:15850), C3H7O3*, charge 0, SMILES [*]OC[C@@H](O)CO
- a 1-O-alkyl-sn-glycero-3-phosphocholine (MNXM727572; chebi:30909), C8H19NO6P*, charge 0, SMILES [*]OC[C@@H](O)COP(=O)([O-])OCC[N+](C)(C)C
- H2O (WATER; mnx:WATER), H2O, charge 0, SMILES [H]O[H]

The same reaction in each source database:
- Rhea 36083: a 1-O-alkyl-sn-glycero-3-phosphocholine + H2O = a 1-O-alkyl-sn-glycerol + phosphocholine + H(+)
